MNXR169853: O-phospho-L-serine:L-glutamate N-(2S)-2-amino-2-carboxyethyltransferase

Reaction: O-phospho-L-serine (MNXM1094062) + L-glutamate (MNXM741173) = N-[(2S)-2-amino-2-carboxyethyl]-L-glutamate (MNXM163461) + H(+) (MNXM1) + phosphate (MNXM9)
Mass and charge balanced.
Compounds:
- O-phospho-L-serine (MNXM1094062; chebi:57524), C3H6NO6P, charge -2, SMILES [NH3+][C@@H](COP(=O)([O-])[O-])C(=O)[O-]
- L-glutamate (MNXM741173; chebi:29985), C5H8NO4, charge -1, SMILES [NH3+][C@@H](CCC(=O)[O-])C(=O)[O-]
- N-[(2S)-2-amino-2-carboxyethyl]-L-glutamate (MNXM163461; chebi:134610), C8H12N2O6, charge -2, SMILES N[C@@H](C[NH2+][C@@H](CCC(=O)[O-])C(=O)[O-])C(=O)[O-]
- H(+) (MNXM1; mnx:PROTON), H, charge 1, SMILES [H+]
- phosphate (MNXM9; chebi:43474), HO4P, charge -2, SMILES [H]OP(=O)([O-])[O-]
EC numbers: 2.5.1.140 (N-(2-amino-2-carboxyethyl)-L-glutamate synthase)

The same reaction in each source database:
- KEGG R11705 (O-phospho-L-serine:L-glutamate N-(2S)-2-amino-2-carboxyethyltransferase): O-Phospho-L-serine + L-Glutamate <=> N-[(2S)-2-Amino-2-carboxyethyl]-L-glutamate + Orthophosphate
- MetaCyc RXN-18395: O-phospho-L-serine + L-glutamate => N-[(2S)-2-amino-2-carboxyethyl]-L-glutamate + phosphate
- Rhea 52384: O-phospho-L-serine + L-glutamate = N-[(2S)-2-amino-2-carboxyethyl]-L-glutamate + phosphate + H(+)
- ModelSEED rxn46252: L-Glutamate + phosphoserine = Phosphate + H+ + N-[(2S)-2-amino-2-carboxyethyl]-L-glutamate
